tRNA Charging in Escherichia coli O103:H2 str. 12009
Subsystem of iECO103_1326, a genome-scale metabolic model of Escherichia coli O103:H2 str. 12009. It holds 22 reactions and 23 genes.

1. Alanyl-tRNA synthetase (ALATRS), EC 6.1.1.7
   L-Alanine + ATP + TRNA(Ala) => L-Alanyl-tRNA(Ala) + AMP + Diphosphate  (cytosol)
   Genes: alaS

2. Arginyl-tRNA synthetase (ARGTRS), EC 6.1.1.19
   L-Arginine + ATP + TRNA(Arg) => AMP + L-Arginyl-tRNA(Arg) + Diphosphate  (cytosol)
   Genes: argS

3. Asparaginyl-tRNA synthetase (ASNTRS), EC 6.1.1.22
   L-Asparagine + ATP + TRNA Asn => AMP + L-Asparaginyl-tRNA(Asn) + Diphosphate  (cytosol)
   Genes: asnS

4. Aspartyl-tRNA synthetase (ASPTRS), EC 6.1.1.12, 6.1.1.23
   L-Aspartate + ATP + TRNA(Asp) => AMP + L-Aspartyl-tRNA(Asp) + Diphosphate  (cytosol)
   Genes: aspS

5. Cysteinyl-tRNA synthetase (CYSTRS), EC 6.1.1.16, 6.1.1.15
   ATP + L-Cysteine + TRNA(Cys) => AMP + L-Cysteinyl-tRNA(Cys) + Diphosphate  (cytosol)
   Genes: cysS

6. Glutaminyl-tRNA synthetase (GLNTRS), EC 6.1.1.18
   ATP + L-Glutamine + TRNA(Gln) => AMP + L-Glutaminyl-tRNA(Gln) + Diphosphate  (cytosol)
   Genes: glnS

7. Glycyl-tRNA synthetase (GLYTRS), EC 6.1.1.14
   ATP + Glycine + TRNA(Gly) => AMP + Glycyl-tRNA(Gly) + Diphosphate  (cytosol)
   Genes: glyS and glyQ

8. Histidyl-tRNA synthetase (HISTRS), EC 6.1.1.21
   ATP + L-Histidine + TRNA(His) => AMP + L-Histidyl-tRNA(His) + Diphosphate  (cytosol)
   Genes: hisS

9. Isoleucyl-tRNA synthetase (ILETRS), EC 6.1.1.5
   ATP + L-Isoleucine + TRNA(Ile) => AMP + L-Isoleucyl-tRNA(Ile) + Diphosphate  (cytosol)
   Genes: ileS

10. Leucyl-tRNA synthetase (LEUTRS), EC 6.1.1.4
   ATP + L-Leucine + TRNA(Leu) => AMP + L-Leucyl-tRNA(Leu) + Diphosphate  (cytosol)
   Genes: leuS

11. Lysyl-tRNA synthetase (LYSTRS), EC 6.1.1.6
   ATP + L-Lysine + TRNA(Lys) => AMP + L-Lysine-tRNA (Lys) + Diphosphate  (cytosol)
   Genes: lysS or lysS

12. Methionyl-tRNA synthetase (METTRS), EC 6.1.1.10
   ATP + L-Methionine + TRNA(Met) => AMP + L-Methionyl-tRNA (Met) + Diphosphate  (cytosol)
   Genes: metG

13. Methionyl-tRNA formyltransferase (FMETTRS), EC 2.1.2.9
   10-Formyltetrahydrofolate + L-Methionyl-tRNA (Met) => N-Formylmethionyl-tRNA + H+ + 5,6,7,8-Tetrahydrofolate  (cytosol)
   Genes: fmt

14. Phenylalanyl-tRNA synthetase (PHETRS), EC 6.1.1.20
   ATP + L-Phenylalanine + TRNA(Phe) => AMP + L-Phenylalanyl-tRNA(Phe) + Diphosphate  (cytosol)
   Genes: pheT and pheS

15. Seryl-tRNA synthetase (SERTRS), EC 6.1.1.11
   ATP + L-Serine + TRNA(Ser) => AMP + Diphosphate + L-Seryl-tRNA(Ser)  (cytosol)
   Genes: serS

16. Seryl-tRNA synthetase (selenocystein) (SERTRS2), EC 6.1.1.11
   ATP + L-Serine + TRNA(SeCys) => AMP + Diphosphate + L-Seryl-tRNA(Sec)  (cytosol)
   Genes: serS

17. Selenocysteine synthase (SELCYSS), EC 2.9.1.1
   Selenophosphate + L-Seryl-tRNA(Sec) => H+ + Phosphate + L-Selenocysteinyl-tRNA(Sec)  (cytosol)
   Genes: selA

18. Tryptophanyl-tRNA synthetase (TRPTRS), EC 6.1.1.2
   ATP + TRNA(Trp) + L-Tryptophan => AMP + Diphosphate + L-Tryptophanyl-tRNA(Trp)  (cytosol)
   Genes: trpS

19. Threonyl-tRNA synthetase (THRTRS), EC 6.1.1.3
   ATP + L-Threonine + TRNA(Thr) => AMP + Diphosphate + L-Threonyl-tRNA(Thr)  (cytosol)
   Genes: thrS

20. Tyrosyl-tRNA synthetase (TYRTRS), EC 6.1.1.1
   ATP + TRNA(Tyr) + L-Tyrosine => AMP + Diphosphate + L-Tyrosyl-tRNA(Tyr)  (cytosol)
   Genes: tyrS

21. Valyl-tRNA synthetase (VALTRS), EC 6.1.1.9
   ATP + TRNA(Val) + L-Valine => AMP + Diphosphate + L-Valyl-tRNA(Val)  (cytosol)
   Genes: valS

22. Prolyl-tRNA synthetase (PROTRS), EC 6.1.1.15
   ATP + L-Proline + TRNA(Pro) => AMP + Diphosphate + L-Prolyl-tRNA(Pro)  (cytosol)
   Genes: proS

Genes: alaS, argS, asnS, aspS, cysS, fmt, glnS, glyS, glyQ, hisS, ileS, leuS, lysS, metG, pheT, pheS, selA, serS, trpS, thrS, tyrS, valS, proS